Organism: Mus musculus

Ligands in cell-cell communication lists:
- Adcyap1 (Pituitary adenylate cyclase-activating polypeptide): listed by Baccin 2020, Cain 2020, CellTalkDB, ConnectomeDB2025, LIANA mouse consensus, NeuronChatDB, NicheNet v1, OmniPath ligrecextra, Skelly 2018, Yuzwa 2016; Neuropeptide; inferred from the human pair; stimulation; secreted ligand; curators' verdict: not expressed; PMID 11193817, 27453364, 16930633, 9928018, 11931347, 11978642, 12488235, 8146174, 35477937
- Vip (VIP peptides): listed by Baccin 2020, Cain 2020, CellChatDB v2, CellTalkDB, ConnectomeDB2025, LIANA mouse consensus, NeuronChatDB, NicheNet v1, Skelly 2018, Yuzwa 2016; VIP signalling; secreted signaling; KEGG: mmu04080; Neuropeptide; inferred from the human pair; secreted ligand; curators' verdict: not expressed; PMID 12220741, 10570056, 10801840, 11931347, 16930633, 9152366, 9437714, 9454823, 9726637, 9928018, 8146174
- Sct (Secretin): listed by Baccin 2020, Cain 2020, CellTalkDB, NicheNet v1, OmniPath ligrecextra, Skelly 2018; secreted ligand; curators' verdict: not expressed; PMID 9437714
- Vegfc (Vascular endothelial growth factor C): listed by Baccin 2020, Cain 2020, LIANA mouse consensus, NicheNet v1, OmniPath ligrecextra, Skelly 2018; stimulation; GrowthFactor; secreted ligand; curators' verdict: incorrect; PMID 12881528
- Ghrh (Somatoliberin): listed by CellChatDB v2, LIANA mouse consensus, NicheNet v1; GHRH signalling; secreted signaling; predicted; PMID 10655511
- A0A0R4J003: listed by OmniPath ligrecextra; stimulation; PMID 9437714, 10570056, 12220741, 9152366, 11931347, 9726637, 9454823, 16930633, 9928018, 12488235, 8146174, 10801840
- Adm (Pro-adrenomedullin): listed by NicheNet v1; predicted
- Adm2 (Protein ADM2): listed by NicheNet v1; predicted
- App (Amyloid-beta precursor protein): listed by NicheNet v1; predicted
- Avp (Vasopressin-neurophysin 2-copeptin): listed by NicheNet v1; predicted
- Calca (Calcitonin gene-related peptide 1): listed by NicheNet v1; predicted
- Calcb (Calcitonin gene-related peptide 2): listed by NicheNet v1; predicted
- Cga (Glycoprotein hormones alpha chain): listed by NicheNet v1; predicted
- Crh (Corticotropin-releasing hormone): listed by NicheNet v1; predicted
- Fshb (Follitropin subunit beta): listed by NicheNet v1; predicted
- Gcg (Pro-glucagon): listed by NicheNet v1; predicted
- Gip (Gastric inhibitory polypeptide): listed by NicheNet v1; predicted
- Iapp (Islet amyloid polypeptide): listed by NicheNet v1; predicted
- Insl3 (Insulin-like 3): listed by NicheNet v1; predicted
- Lhb (Lutropin subunit beta): listed by NicheNet v1; predicted
- Nps (Neuropeptide S): listed by NicheNet v1; predicted
- Pomc (Pro-opiomelanocortin): listed by NicheNet v1; predicted
- Pth (Parathyroid hormone): listed by NicheNet v1; predicted
- Pth2 (Tuberoinfundibular peptide of 39 residues): listed by NicheNet v1; predicted
- Pthlh (Parathyroid hormone-related protein): listed by NicheNet v1; predicted
- Rln1 (Prorelaxin 1): listed by NicheNet v1; predicted
- Rln3 (Relaxin-3): listed by NicheNet v1; predicted
- Tshb (Thyrotropin subunit beta): listed by NicheNet v1; predicted

Receptor: Vipr2
Protein name: Vasoactive intestinal polypeptide receptor 2